Cadmium Chloride (part 26 of 32)
Homo sapiens, Comparative Toxicogenomics Database, MeSH D019256

- [Cadmium Chloride results in increased abundance of Cadmium] which results in increased expression of UROD mRNA (PMID 35301059)
- [Cadmium Chloride results in increased abundance of Cadmium] which results in decreased expression of USB1 mRNA (PMID 35301059)
- [Cadmium Chloride results in increased abundance of Cadmium] which results in decreased expression of USH1C mRNA (PMID 35301059)
- [Cadmium Chloride results in increased abundance of Cadmium] which results in increased expression of USP13 mRNA (PMID 35301059)
- [Cadmium Chloride results in increased abundance of Cadmium] which results in decreased expression of USP17L17 mRNA (PMID 35301059)
- [Cadmium Chloride results in increased abundance of Cadmium] which results in decreased expression of USP17L18 mRNA (PMID 35301059)
- [Cadmium Chloride results in increased abundance of Cadmium] which results in decreased expression of USP17L24 mRNA (PMID 35301059)
- [Cadmium Chloride results in increased abundance of Cadmium] which results in decreased expression of USP17L25 mRNA (PMID 35301059)
- [Cadmium Chloride results in increased abundance of Cadmium] which results in decreased expression of USP17L26 mRNA (PMID 35301059)
- [Cadmium Chloride results in increased abundance of Cadmium] which results in increased expression of USP24 mRNA (PMID 35301059)
- [Cadmium Chloride results in increased abundance of Cadmium] which results in decreased expression of USP30 mRNA (PMID 35301059)
- [Cadmium Chloride results in increased abundance of Cadmium] which results in increased expression of USP34 mRNA (PMID 35301059)
- [Cadmium Chloride results in increased abundance of Cadmium] which results in increased expression of USP49 mRNA (PMID 35301059)
- 2-bromopalmitate inhibits the reaction [[Cadmium Chloride results in increased abundance of Cadmium] which results in increased palmitoylation of USP5 protein] (PMID 38195004)
- [Cadmium Chloride results in increased abundance of Cadmium] which results in increased expression of USP5 mRNA (PMID 35301059)
- [Cadmium Chloride results in increased abundance of Cadmium] which results in increased palmitoylation of USP5 protein (PMID 38195004)
- [Cadmium Chloride results in increased abundance of Cadmium] which results in increased expression of UTP15 mRNA (PMID 35301059)
- [Cadmium Chloride results in increased abundance of Cadmium] which results in increased expression of UTP20 mRNA (PMID 35301059)
- [Cadmium Chloride results in increased abundance of Cadmium] which results in increased expression of UTP3 mRNA (PMID 35301059)
- [Cadmium Chloride results in increased abundance of Cadmium] which results in decreased expression of UTS2 mRNA (PMID 35301059)
- 2-bromopalmitate inhibits the reaction [[Cadmium Chloride results in increased abundance of Cadmium] which results in increased palmitoylation of UTY protein] (PMID 38195004)
- [Cadmium Chloride results in increased abundance of Cadmium] which results in increased palmitoylation of UTY protein (PMID 38195004)
- 2-bromopalmitate inhibits the reaction [[Cadmium Chloride results in increased abundance of Cadmium] which results in increased palmitoylation of VAC14 protein] (PMID 38195004)
- [Cadmium Chloride results in increased abundance of Cadmium] which results in decreased expression of VAC14 mRNA (PMID 35301059)
- [Cadmium Chloride results in increased abundance of Cadmium] which results in increased palmitoylation of VAC14 protein (PMID 38195004)
- [Cadmium Chloride results in increased abundance of Cadmium] which results in decreased expression of VAMP2 mRNA (PMID 35301059)
- [Cadmium Chloride results in increased abundance of Cadmium] which results in decreased expression of VAMP4 mRNA (PMID 35301059)
- [Cadmium Chloride results in increased abundance of Cadmium] which results in increased expression of VAMP5 mRNA (PMID 31738976)
- [Cadmium Chloride results in increased abundance of Cadmium] which results in decreased expression of VAPB mRNA (PMID 35301059)
- [Cadmium Chloride results in increased abundance of Cadmium] which results in increased expression of VAX2 mRNA (PMID 35301059)
- [Cadmium Chloride results in increased abundance of Cadmium] which results in increased expression of VBP1 mRNA (PMID 35301059)
- [Cadmium Chloride results in increased abundance of Cadmium] which results in decreased expression of VCAM1 mRNA (PMID 35301059)
- [Cadmium Chloride results in increased abundance of Cadmium] which results in decreased expression of VCP protein (PMID 33040242)
- [Cadmium Chloride results in increased abundance of Cadmium] which results in increased expression of VDAC2 protein (PMID 33040242)
- [Cadmium Chloride results in increased abundance of Cadmium] which results in increased expression of VDAC3 mRNA (PMID 35301059)
- [Cadmium Chloride results in increased abundance of Cadmium] which results in decreased expression of VDR mRNA (PMID 35301059)
- 2-(4-morpholinyl)-8-phenyl-4H-1-benzopyran-4-one inhibits the reaction [Cadmium Chloride results in increased expression of VEGFA mRNA] (PMID 21984483)
- parthenolide inhibits the reaction [Cadmium Chloride results in increased expression of VEGFA protein] (PMID 32783891)
- Thapsigargin promotes the reaction [Cadmium Chloride results in increased expression of VEGFA protein] (PMID 32783891)
- U 0126 inhibits the reaction [Cadmium Chloride results in increased expression of VEGFA mRNA] (PMID 21984483)
- [Cadmium Chloride results in increased abundance of Cadmium] which results in decreased expression of VEGFC mRNA (PMID 35301059)
- [Cadmium Chloride results in increased abundance of Cadmium] which results in decreased expression of VEZF1 mRNA (PMID 35301059)
- [Cadmium Chloride results in increased abundance of Cadmium] which results in decreased expression of VGLL3 mRNA (PMID 35301059)
- [Cadmium Chloride results in increased abundance of Cadmium] which results in decreased expression of VGLL4 mRNA (PMID 35301059)
- [Cadmium Chloride results in increased abundance of Cadmium] which results in increased expression of VHL mRNA (PMID 35301059)
- 2-(4-morpholinyl)-8-phenyl-4H-1-benzopyran-4-one inhibits the reaction [Cadmium Chloride promotes the reaction [YWHAQ protein binds to VIM protein]] (PMID 28450285)
- 2-(4-morpholinyl)-8-phenyl-4H-1-benzopyran-4-one inhibits the reaction [Cadmium Chloride results in increased phosphorylation of and results in increased cleavage of and results in increased secretion of VIM protein] (PMID 28450285)
- 2-bromopalmitate inhibits the reaction [[Cadmium Chloride results in increased abundance of Cadmium] which results in increased palmitoylation of VIM protein] (PMID 38195004)
- Acetylcysteine inhibits the reaction [[Cadmium Chloride results in increased abundance of Cadmium] which results in increased expression of VIM protein] (PMID 34687772)
- Cadmium Chloride promotes the reaction [YWHAQ protein binds to VIM protein] (PMID 28450285)
- [Cadmium Chloride results in increased abundance of Cadmium] which results in decreased expression of VIM mRNA (PMID 29741670)
- [Cadmium Chloride results in increased abundance of Cadmium] which results in increased expression of VIM protein (PMID 33040242, 34687772)
- [Cadmium Chloride results in increased abundance of Cadmium] which results in increased palmitoylation of VIM protein (PMID 38195004)
- Cadmium Chloride results in increased expression of and results in increased phosphorylation of and results in increased cleavage of and results in increased secretion of VIM protein (PMID 28450285)
- Cadmium Chloride results in increased expression of and results in increased phosphorylation of and results in increased localization of and results in increased cleavage of and results in increased secretion of VIM protein (PMID 28450285)
- Dactinomycin inhibits the reaction [Cadmium Chloride results in increased expression of VIM mRNA] (PMID 9044050)
- Roscovitine inhibits the reaction [Cadmium Chloride promotes the reaction [YWHAQ protein binds to VIM protein]] (PMID 28450285)
- Roscovitine inhibits the reaction [Cadmium Chloride results in increased phosphorylation of and results in increased cleavage of and results in increased secretion of VIM protein] (PMID 28450285)
- [sodium arsenite co-treated with Cadmium Chloride co-treated with chromic oxide co-treated with chromous chloride co-treated with lead acetate] results in decreased expression of VIM mRNA (PMID 12634122)
- [Cadmium Chloride results in increased abundance of Cadmium] which results in increased expression of VIRMA mRNA (PMID 35301059)
- [Cadmium Chloride results in increased abundance of Cadmium] which results in increased expression of VMA21 mRNA (PMID 35301059)
- [Cadmium Chloride results in increased abundance of Cadmium] which results in decreased expression of VNN1 mRNA (PMID 35301059)
- [Cadmium Chloride results in increased abundance of Cadmium] which results in decreased expression of VPS11 mRNA (PMID 35301059)
- [Cadmium Chloride results in increased abundance of Cadmium] which results in increased expression of VPS13A mRNA (PMID 35301059)
- [Cadmium Chloride results in increased abundance of Cadmium] which results in increased expression of VPS35 mRNA (PMID 35301059)
- 2-bromopalmitate inhibits the reaction [[Cadmium Chloride results in increased abundance of Cadmium] which results in increased palmitoylation of VPS50 protein] (PMID 38195004)
- [Cadmium Chloride results in increased abundance of Cadmium] which results in increased palmitoylation of VPS50 protein (PMID 38195004)
- [Cadmium Chloride results in increased abundance of Cadmium] which results in increased expression of VPS51 mRNA (PMID 35301059)
- [Cadmium Chloride results in increased abundance of Cadmium] which results in increased expression of VPS53 mRNA (PMID 35301059)
- [Cadmium Chloride results in increased abundance of Cadmium] which results in increased expression of VPS54 mRNA (PMID 35301059)
- [Cadmium Chloride results in increased abundance of Cadmium] which results in decreased expression of VSIG4 mRNA (PMID 35301059)
- [Cadmium Chloride results in increased abundance of Cadmium] which results in decreased expression of VSNL1 mRNA (PMID 35301059)
- [Cadmium Chloride results in increased abundance of Cadmium] which results in decreased expression of VTCN1 mRNA (PMID 29741670)
- [Cadmium Chloride results in increased abundance of Cadmium] which results in increased expression of VWA8 mRNA (PMID 35301059)
- [Cadmium Chloride results in increased abundance of Cadmium] which results in decreased expression of VWC2L mRNA (PMID 35301059)
- [Cadmium Chloride results in increased abundance of Cadmium] which results in decreased expression of WASF1 mRNA (PMID 35301059)
- [Cadmium Chloride results in increased abundance of Cadmium] which results in decreased expression of WASF2 mRNA (PMID 35301059)
- [Cadmium Chloride results in increased abundance of Cadmium] which results in decreased expression of WASF3 mRNA (PMID 35301059)
- [Cadmium Chloride results in increased abundance of Cadmium] which results in increased expression of WASHC4 mRNA (PMID 35301059)
- [Cadmium Chloride results in increased abundance of Cadmium] which results in increased expression of WASHC5 mRNA (PMID 35301059)
- [Cadmium Chloride results in increased abundance of Cadmium] which results in decreased expression of WASL mRNA (PMID 35301059)
- [Cadmium Chloride results in increased abundance of Cadmium] which results in decreased expression of WBP11 mRNA (PMID 35301059)
- [Cadmium Chloride results in increased abundance of Cadmium] which results in decreased expression of WBP2 mRNA (PMID 35301059)
- [Cadmium Chloride results in increased abundance of Cadmium] which results in increased expression of WDFY1 mRNA (PMID 35301059)
- [Cadmium Chloride results in increased abundance of Cadmium] which results in increased expression of WDR11 mRNA (PMID 35301059)
- [Cadmium Chloride results in increased abundance of Cadmium] which results in increased expression of WDR3 mRNA (PMID 35301059)
- [Cadmium Chloride results in increased abundance of Cadmium] which results in increased expression of WDR35 mRNA (PMID 35301059)
- [Cadmium Chloride results in increased abundance of Cadmium] which results in increased expression of WDR36 mRNA (PMID 35301059)
- [Cadmium Chloride results in increased abundance of Cadmium] which results in decreased expression of WDR38 mRNA (PMID 35301059)
- [Cadmium Chloride results in increased abundance of Cadmium] which results in decreased expression of WDR49 mRNA (PMID 35301059)
- 2-bromopalmitate inhibits the reaction [[Cadmium Chloride results in increased abundance of Cadmium] which results in increased palmitoylation of WDR5 protein] (PMID 38195004)
- [Cadmium Chloride results in increased abundance of Cadmium] which results in increased palmitoylation of WDR5 protein (PMID 38195004)
- [Cadmium Chloride results in increased abundance of Cadmium] which results in increased expression of WDR6 mRNA (PMID 35301059)
- Cadmium Chloride results in increased expression of and results in increased methylation of WDR6 mRNA (PMID 33830842)
- [Cadmium Chloride results in increased abundance of Cadmium] which results in decreased expression of WDR72 mRNA (PMID 35301059)
- [Cadmium Chloride results in increased abundance of Cadmium] which results in increased expression of WDR73 mRNA (PMID 35301059)
- [Cadmium Chloride results in increased abundance of Cadmium] which results in increased expression of WDR82 mRNA (PMID 35301059)
- [Cadmium Chloride results in increased abundance of Cadmium] which results in decreased expression of WDR97 mRNA (PMID 35301059)
- [Cadmium Chloride results in increased abundance of Cadmium] which results in decreased expression of WFDC11 mRNA (PMID 35301059)
- [Cadmium Chloride results in increased abundance of Cadmium] which results in decreased expression of WFIKKN1 mRNA (PMID 35301059)
- [Cadmium Chloride results in increased abundance of Cadmium] which results in decreased expression of WFS1 mRNA (PMID 35301059)
- Cadmium Chloride results in decreased expression of and results in increased methylation of WIPI2 mRNA (PMID 33830842)
- [Cadmium Chloride results in increased abundance of Cadmium] which results in decreased expression of WIZ mRNA (PMID 35301059)
- [Cadmium Chloride results in increased abundance of Cadmium] which results in increased expression of WLS mRNA (PMID 35301059)
- [Cadmium Chloride results in increased abundance of Cadmium] which results in decreased expression of WNK1 mRNA (PMID 35301059)
- [sodium arsenite co-treated with Cadmium Chloride co-treated with chromic oxide co-treated with chromous chloride co-treated with lead acetate] results in decreased expression of WNT1 mRNA (PMID 12634122)
- [Cadmium Chloride results in increased abundance of Cadmium] which results in decreased expression of WNT10B mRNA (PMID 35301059)
- [Cadmium Chloride results in increased abundance of Cadmium] which results in increased expression of WNT11 mRNA (PMID 31738976)
- [sodium arsenite co-treated with Cadmium Chloride co-treated with chromic oxide co-treated with chromous chloride co-treated with lead acetate] results in decreased expression of WNT2 mRNA (PMID 12634122)
- [Cadmium Chloride results in increased abundance of Cadmium] which results in decreased expression of WNT3A protein (PMID 32522577)
- [Cadmium Chloride results in increased abundance of Cadmium] which results in decreased expression of WRN mRNA (PMID 35301059)
- [Cadmium Chloride results in increased abundance of Cadmium] which results in increased expression of WSB1 mRNA (PMID 35301059)
- 18alpha-glycyrrhetinic acid inhibits the reaction [Cadmium Chloride results in increased expression of XBP1 protein alternative form] (PMID 29444456)
- 4-phenylbutyric acid inhibits the reaction [Cadmium Chloride results in increased expression of XBP1 protein alternative form] (PMID 29444456, 30796460)
- AKT activator SC79 inhibits the reaction [Cadmium Chloride results in increased expression of XBP1 protein alternative form] (PMID 29444456)
- KIRA6 inhibits the reaction [Cadmium Chloride results in increased expression of XBP1 protein alternative form] (PMID 33813002)
- MK 2206 promotes the reaction [Cadmium Chloride results in increased expression of XBP1 protein alternative form] (PMID 29444456)
- Resveratrol inhibits the reaction [Cadmium Chloride results in increased expression of XBP1 protein alternative form] (PMID 30796460)
- STF 083010 inhibits the reaction [Cadmium Chloride results in increased expression of XBP1 protein alternative form] (PMID 29444456, 33813002)
- [[Cadmium Chloride results in increased abundance of Cadmium] which co-treated with fenvalerate] results in increased expression of XIAP protein (PMID 28949029)
- [Cadmium Chloride results in increased abundance of Cadmium] which results in increased expression of XIAP mRNA (PMID 35301059)
- [Cadmium Chloride results in increased abundance of Cadmium] which results in decreased expression of XKR6 mRNA (PMID 35301059)
- [Cadmium Chloride results in increased abundance of Cadmium] which results in decreased expression of XKRYP7 mRNA (PMID 35301059)
- Zinc inhibits the reaction [Cadmium Chloride results in decreased activity of XPA protein] (PMID 17512921)
- [Cadmium Chloride results in increased abundance of Cadmium] which results in increased expression of XPO4 mRNA (PMID 35301059)
- [Cadmium Chloride results in increased abundance of Cadmium] which results in decreased expression of XPO7 mRNA (PMID 35301059)
- [Cadmium Chloride results in increased abundance of Cadmium] which results in decreased expression of XRCC1 mRNA (PMID 35301059)
- Decitabine inhibits the reaction [Cadmium Chloride results in decreased expression of XRCC1 mRNA] (PMID 22112500)
- Decitabine inhibits the reaction [Cadmium Chloride results in decreased expression of XRCC1 protein] (PMID 22112500)
- [Cadmium Chloride results in increased abundance of Cadmium] which results in increased expression of XRCC4 mRNA (PMID 31738976)
- [Cadmium Chloride results in increased abundance of Cadmium] which results in increased expression of XRCC5 mRNA (PMID 35301059)
- Cadmium Chloride results in decreased phosphorylation of and affects the localization of YAP1 protein (PMID 35027733)
- [Cadmium Chloride results in increased abundance of Cadmium] which results in decreased expression of YBEY mRNA (PMID 35301059)
- 2-bromopalmitate inhibits the reaction [[Cadmium Chloride results in increased abundance of Cadmium] which results in increased palmitoylation of YES1 protein] (PMID 38195004)
- [Cadmium Chloride results in increased abundance of Cadmium] which results in increased palmitoylation of YES1 protein (PMID 38195004)
- [Cadmium Chloride results in increased abundance of Cadmium] which results in decreased expression of YIPF7 mRNA (PMID 35301059)
- [Cadmium Chloride results in increased abundance of Cadmium] which results in increased expression of YJU2 mRNA (PMID 35301059)
- 2-bromopalmitate inhibits the reaction [[Cadmium Chloride results in increased abundance of Cadmium] which results in increased palmitoylation of YWHAB protein] (PMID 38195004)
- [Cadmium Chloride results in increased abundance of Cadmium] which results in increased palmitoylation of YWHAB protein (PMID 38195004)
- 2-bromopalmitate inhibits the reaction [[Cadmium Chloride results in increased abundance of Cadmium] which results in increased palmitoylation of YWHAZ protein] (PMID 38195004)
- [Cadmium Chloride results in increased abundance of Cadmium] which results in increased palmitoylation of YWHAZ protein (PMID 38195004)
- [Cadmium Chloride results in increased abundance of Cadmium] which results in decreased expression of YY1AP1 mRNA (PMID 35301059)
- [Cadmium Chloride results in increased abundance of Cadmium] which results in decreased expression of ZAR1L mRNA (PMID 35301059)
- [Cadmium Chloride results in increased abundance of Cadmium] which results in increased expression of ZBTB11 mRNA (PMID 35301059)
- [Cadmium Chloride results in increased abundance of Cadmium] which results in decreased expression of ZBTB21 mRNA (PMID 35301059)
- [Cadmium Chloride results in increased abundance of Cadmium] which results in increased expression of ZBTB37 mRNA (PMID 35301059)
- [Cadmium Chloride results in increased abundance of Cadmium] which results in decreased expression of ZBTB4 mRNA (PMID 35301059)
- [Cadmium Chloride results in increased abundance of Cadmium] which results in increased expression of ZBTB44 mRNA (PMID 35301059)
- [Cadmium Chloride results in increased abundance of Cadmium] which results in increased expression of ZBTB49 mRNA (PMID 35301059)
- [Cadmium Chloride results in increased abundance of Cadmium] which results in increased expression of ZBTB6 mRNA (PMID 35301059)
- [Cadmium Chloride results in increased abundance of Cadmium] which results in decreased expression of ZBTB7A mRNA (PMID 35301059)
- [Cadmium Chloride results in increased abundance of Cadmium] which results in increased expression of ZBTB7B mRNA (PMID 35301059)
- [Cadmium Chloride results in increased abundance of Cadmium] which results in decreased expression of ZC2HC1C mRNA (PMID 35301059)
- [Cadmium Chloride results in increased abundance of Cadmium] which results in increased expression of ZC3H7B mRNA (PMID 35301059)
- [Cadmium Chloride results in increased abundance of Cadmium] which results in decreased expression of ZC4H2 mRNA (PMID 35301059)
- [Cadmium Chloride results in increased abundance of Cadmium] which results in decreased expression of ZCCHC2 mRNA (PMID 35301059)
- [Cadmium Chloride results in increased abundance of Cadmium] which results in increased expression of ZDHHC17 mRNA (PMID 35301059)
- 2-bromopalmitate inhibits the reaction [[Cadmium Chloride results in increased abundance of Cadmium] which results in increased palmitoylation of ZDHHC18 protein] (PMID 38195004)
- [Cadmium Chloride results in increased abundance of Cadmium] which results in decreased expression of ZDHHC18 mRNA (PMID 35301059)
- [Cadmium Chloride results in increased abundance of Cadmium] which results in increased palmitoylation of ZDHHC18 protein (PMID 38195004)
- [Cadmium Chloride results in increased abundance of Cadmium] which results in increased expression of ZDHHC21 mRNA (PMID 35301059)
- 2-bromopalmitate inhibits the reaction [[Cadmium Chloride results in increased abundance of Cadmium] which results in increased palmitoylation of ZDHHC5 protein] (PMID 38195004)
- [Cadmium Chloride results in increased abundance of Cadmium] which results in increased palmitoylation of ZDHHC5 protein (PMID 38195004)
- [Cadmium Chloride results in increased abundance of Cadmium] which results in decreased expression of ZEB1 mRNA (PMID 29741670)
- [Cadmium Chloride results in increased abundance of Cadmium] which results in increased expression of ZEB1 mRNA (PMID 36671501)
- [Cadmium Chloride results in increased abundance of Cadmium] which results in increased expression of ZFAND2A mRNA (PMID 31738976)
- [Cadmium Chloride results in increased abundance of Cadmium] which results in decreased expression of ZFHX3 mRNA (PMID 35301059)
- [Cadmium Chloride results in increased abundance of Cadmium] which results in decreased expression of ZFHX4 mRNA (PMID 35301059)
- [Cadmium Chloride results in increased abundance of Cadmium] which results in decreased expression of ZFP36 mRNA (PMID 35301059)
- [Cadmium Chloride results in increased abundance of Cadmium] which results in decreased expression of ZFP36L1 mRNA (PMID 35301059)
- [Cadmium Chloride results in increased abundance of Cadmium] which results in decreased expression of ZFP36L2 mRNA (PMID 35301059)
- [Cadmium Chloride results in increased abundance of Cadmium] which results in decreased expression of ZFYVE28 mRNA (PMID 35301059)
- [Cadmium Chloride results in increased abundance of Cadmium] which results in decreased expression of ZHX2 mRNA (PMID 35301059)
- [Cadmium Chloride results in increased abundance of Cadmium] which results in decreased expression of ZIC1 mRNA (PMID 35301059)
- [Cadmium Chloride results in increased abundance of Cadmium] which results in decreased expression of ZMIZ2 mRNA (PMID 35301059)
- [Cadmium Chloride results in increased abundance of Cadmium] which results in increased expression of ZMPSTE24 mRNA (PMID 35301059)
- [Cadmium Chloride results in increased abundance of Cadmium] which results in decreased expression of ZMYND8 mRNA (PMID 35301059)
- [Cadmium Chloride results in increased abundance of Cadmium] which results in increased expression of ZNF10 mRNA (PMID 35301059)
- [Cadmium Chloride results in increased abundance of Cadmium] which results in increased expression of ZNF124 mRNA (PMID 35301059)
- [Cadmium Chloride results in increased abundance of Cadmium] which results in decreased expression of ZNF135 mRNA (PMID 35301059)
- [Cadmium Chloride results in increased abundance of Cadmium] which results in increased expression of ZNF138 mRNA (PMID 35301059)
- [Cadmium Chloride results in increased abundance of Cadmium] which results in decreased expression of ZNF142 mRNA (PMID 35301059)
- [Cadmium Chloride results in increased abundance of Cadmium] which results in increased expression of ZNF155 mRNA (PMID 35301059)
- [Cadmium Chloride results in increased abundance of Cadmium] which results in increased expression of ZNF165 mRNA (PMID 31738976)
- [Cadmium Chloride results in increased abundance of Cadmium] which results in decreased expression of ZNF185 mRNA (PMID 35301059)
- [Cadmium Chloride results in increased abundance of Cadmium] which results in increased expression of ZNF189 mRNA (PMID 35301059)
- [Cadmium Chloride results in increased abundance of Cadmium] which results in increased expression of ZNF200 mRNA (PMID 35301059)
- 2-bromopalmitate inhibits the reaction [[Cadmium Chloride results in increased abundance of Cadmium] which results in increased palmitoylation of ZNF207 protein] (PMID 38195004)
- [Cadmium Chloride results in increased abundance of Cadmium] which results in increased palmitoylation of ZNF207 protein (PMID 38195004)
- [Cadmium Chloride results in increased abundance of Cadmium] which results in increased expression of ZNF215 mRNA (PMID 35301059)
- [Cadmium Chloride results in increased abundance of Cadmium] which results in decreased expression of ZNF22 mRNA (PMID 35301059)
- [Cadmium Chloride results in increased abundance of Cadmium] which results in increased expression of ZNF223 mRNA (PMID 35301059)
- [Cadmium Chloride results in increased abundance of Cadmium] which results in increased expression of ZNF224 mRNA (PMID 35301059)
- [Cadmium Chloride results in increased abundance of Cadmium] which results in increased expression of ZNF234 mRNA (PMID 35301059)
- [Cadmium Chloride results in increased abundance of Cadmium] which results in decreased expression of ZNF236 mRNA (PMID 35301059)
- [Cadmium Chloride results in increased abundance of Cadmium] which results in increased expression of ZNF24 mRNA (PMID 35301059)
- [Cadmium Chloride results in increased abundance of Cadmium] which results in increased expression of ZNF257 mRNA (PMID 35301059)
- [Cadmium Chloride results in increased abundance of Cadmium] which results in increased expression of ZNF26 mRNA (PMID 35301059)
- [Cadmium Chloride results in increased abundance of Cadmium] which results in increased expression of ZNF263 mRNA (PMID 35301059)
- [Cadmium Chloride results in increased abundance of Cadmium] which results in increased expression of ZNF277 mRNA (PMID 35301059)
- [Cadmium Chloride results in increased abundance of Cadmium] which results in increased expression of ZNF283 mRNA (PMID 35301059)
- [Cadmium Chloride results in increased abundance of Cadmium] which results in increased expression of ZNF30 mRNA (PMID 35301059)
- [Cadmium Chloride results in increased abundance of Cadmium] which results in increased expression of ZNF316 mRNA (PMID 31738976)
- [Cadmium Chloride results in increased abundance of Cadmium] which results in decreased expression of ZNF318 mRNA (PMID 35301059)
- [Cadmium Chloride results in increased abundance of Cadmium] which results in increased expression of ZNF320 mRNA (PMID 35301059)
- [Cadmium Chloride results in increased abundance of Cadmium] which results in increased expression of ZNF326 mRNA (PMID 35301059)
- [Cadmium Chloride results in increased abundance of Cadmium] which results in increased expression of ZNF334 mRNA (PMID 35301059)
- [Cadmium Chloride results in increased abundance of Cadmium] which results in decreased expression of ZNF341 mRNA (PMID 35301059)
- [Cadmium Chloride results in increased abundance of Cadmium] which results in decreased expression of ZNF362 mRNA (PMID 35301059)
- [Cadmium Chloride results in increased abundance of Cadmium] which results in decreased expression of ZNF382 mRNA (PMID 35301059)
- [Cadmium Chloride results in increased abundance of Cadmium] which results in decreased expression of ZNF384 mRNA (PMID 35301059)
- [Cadmium Chloride results in increased abundance of Cadmium] which results in decreased expression of ZNF385C mRNA (PMID 35301059)
- [Cadmium Chloride results in increased abundance of Cadmium] which results in increased expression of ZNF410 mRNA (PMID 35301059)
